APOA5, apolipoprotein A-V (Homo sapiens)

Lipid-related gene in the LIPID MAPS Proteome Database (LMP000416). Gene ID 116519. UniProt Q6Q788.

Synonyms: APOAV; RAP3
Alternate names: apolipoprotein A-V; apo-AV; apolipoprotein A5; regeneration-associated protein 3
Map Location: 11q23
Summary: The protein encoded by this gene is an apolipoprotein that plays an important role in regulating the plasma triglyceride levels, a major risk factor for coronary artery disease. It is a component of high density lipoprotein and is highly similar to a rat protein that is upregulated in response to liver injury. Mutations in this gene have been associated with hypertriglyceridemia and hyperlipoproteinemia type 5. This gene is located proximal to the apolipoprotein gene cluster on chromosome 11q23. Alternatively spliced transcript variants encoding the same protein have been identified. [provided by RefSeq, Oct 2009]
Disease: Hyperlipoproteinemia 5 (HLPP5) [MIM
Disease: Hypertriglyceridemia, familial (FHTR) [MIM
Function: Minor apolipoprotein mainly associated with HDL and to a lesser extent with VLDL. May also be associated with chylomicrons. Important determinant of plasma triglyceride (TG) levels by both being a potent stimulator of apo-CII lipoprotein lipase (LPL) TG hydrolysis and a inhibitor of the hepatic VLDL-TG production rate (without affecting the VLDL-apoB production rate) (By similarity). Activates poorly lecithin:cholesterol acyltransferase (LCAT) and does not enhance efflux of cholesterol from macrophages. {ECO
Induction: Up-regulated by PPARA agonists, which are used clinically to lower serum TG (such as fibrates).
Ptm: Phosphorylation sites are present in the extracellular medium.
Similarity: Belongs to the apolipoprotein A1/A4/E family.
Subcellular Location: Secreted .
Subunit: Interacts with GPIHBP1.
Tissue Specificity: Liver and plasma. {ECO
KEGG pathways: PPAR signaling pathway
Reactome pathways: Chylomicron-mediated lipid transport; PPARA activates gene expression
GO function: enzyme activator activity (IDA); enzyme binding (IDA); heparin binding (IDA); lipase activator activity (IMP); lipase binding (IPI); lipid binding (IDA); lipoprotein lipase activator activity (IDA); lipoprotein particle receptor binding (IPI); low-density lipoprotein particle receptor binding (IPI); phosphatidylcholine binding (IDA); phospholipid binding (IDA)
GO process: acylglycerol homeostasis (IDA); cellular lipid metabolic process (TAS); cholesterol homeostasis (IDA); lipid transport (IDA); lipoprotein metabolic process (IEA); organ regeneration (IEA); positive regulation of fatty acid biosynthetic process (IDA); positive regulation of lipid catabolic process (IDA); positive regulation of lipoprotein lipase activity (IDA); positive regulation of receptor-mediated endocytosis (TAS); positive regulation of triglyceride catabolic process (IDA); positive regulation of very-low-density lipoprotein particle remodeling (IDA); response to hormone (IEA); small molecule metabolic process (TAS); tissue regeneration (IEP); triglyceride catabolic process (IMP); triglyceride homeostasis (IDA); triglyceride metabolic process (IDA); triglyceride-rich lipoprotein particle remodeling (IEA)
GO component: chylomicron (IDA); extracellular region (IDA); extracellular space (IDA); high-density lipoprotein particle (IDA); very-low-density lipoprotein particle (IDA)
Domains: Apolipoprotein A/E